Reaction: H2O + Vinyl propionate <-> Propanoate + Polyvinyl alcohol (SABIO-RK)
MetaNetX Reaction: MNXR132143

Alicyclobacillus acidocaldarius: carboxylesterase (EC 3.1.1.1), Q7SIG1. Source: Substrate specificity and kinetic properties of enzymes belonging to the hormone-sensitive lipase family: comparison with non-lipolytic and lipolytic carboxylesterases (PMID 16325466).
  H2O + Vinyl propionate => Propanoate + Polyvinyl alcohol; pH 7, 25 °C; kcat 980 s^-1, concentration(Vinyl propionate) 0 to 0.153 M, Km(Vinyl propionate) 0.006 M
Archaeoglobus fulgidus: carboxylesterase (EC 3.1.1.1), AF_1716 (O28558). Source: Substrate specificity and kinetic properties of enzymes belonging to the hormone-sensitive lipase family: comparison with non-lipolytic and lipolytic carboxylesterases (PMID 16325466).
  H2O + Vinyl propionate => Propanoate + Polyvinyl alcohol; pH 7, 25 °C; concentration(Vinyl propionate) 0 to 0.153 M, Km(Vinyl propionate) 0.007 M, kcat 200 s^-1
Aspergillus niger: carboxylesterase (EC 3.1.1.1), estA (Q6ED33). Source: Substrate specificity and kinetic properties of enzymes belonging to the hormone-sensitive lipase family: comparison with non-lipolytic and lipolytic carboxylesterases (PMID 16325466).
  H2O + Vinyl propionate => Polyvinyl alcohol + Propanoate; pH 7, 25 °C; Km(Vinyl propionate) 0.003 M, kcat 160 s^-1, concentration(Vinyl propionate) 0 to 0.153 M
Bacillus subtilis: carboxylesterase (EC 3.1.1.1), lipA (O32129). Source: Substrate specificity and kinetic properties of enzymes belonging to the hormone-sensitive lipase family: comparison with non-lipolytic and lipolytic carboxylesterases (PMID 16325466).
  H2O + Vinyl propionate => Propanoate + Polyvinyl alcohol; pH 7, 25 °C; kcat 1935 s^-1, concentration(Vinyl propionate) 0 to 0.153 M, Km(Vinyl propionate) 0.075 M
Cavia porcellus: carboxylesterase (EC 3.1.1.1), PNLIPRP2 (P81139). Source: Substrate specificity and kinetic properties of enzymes belonging to the hormone-sensitive lipase family: comparison with non-lipolytic and lipolytic carboxylesterases (PMID 16325466).
  Vinyl propionate + H2O => Polyvinyl alcohol + Propanoate; tissue pancreas; pH 7, 25 °C; Km(Vinyl propionate) 0.05 M, concentration(Vinyl propionate) 0 to 0.153 M, kcat 270 s^-1
Fusarium solani: carboxylesterase (EC 3.1.1.1). Source: Substrate specificity and kinetic properties of enzymes belonging to the hormone-sensitive lipase family: comparison with non-lipolytic and lipolytic carboxylesterases (PMID 16325466).
  Vinyl propionate + H2O => Propanoate + Polyvinyl alcohol; recombinant; pH 7, 25 °C; kcat 255 s^-1, Km(Vinyl propionate) 0.04 M, concentration(Vinyl propionate) 0 to 0.153 M
Homo sapiens: carboxylesterase (EC 3.1.1.1), PNLIP (P16233). Source: Substrate specificity and kinetic properties of enzymes belonging to the hormone-sensitive lipase family: comparison with non-lipolytic and lipolytic carboxylesterases (PMID 16325466).
  H2O + Vinyl propionate => Propanoate + Polyvinyl alcohol; tissue pancreas; pH 7, 25 °C; Km(Vinyl propionate) 0.075 M, kcat 800 s^-1, concentration(Vinyl propionate) 0 to 0.153 M
Homo sapiens: carboxylesterase (EC 3.1.1.1), LIPE (Q05469). Source: Substrate specificity and kinetic properties of enzymes belonging to the hormone-sensitive lipase family: comparison with non-lipolytic and lipolytic carboxylesterases (PMID 16325466).
  H2O + Vinyl propionate => Propanoate + Polyvinyl alcohol; recombinant; pH 7, 25 °C; concentration(Vinyl propionate) 0 to 0.153 M, Km(Vinyl propionate) 0.07 M, kcat 105 s^-1
Mycobacterium tuberculosis: carboxylesterase (EC 3.1.1.1), nlhH (P9WK87). Source: Substrate specificity and kinetic properties of enzymes belonging to the hormone-sensitive lipase family: comparison with non-lipolytic and lipolytic carboxylesterases (PMID 16325466).
  H2O + Vinyl propionate => Propanoate + Polyvinyl alcohol; pH 7, 25 °C; concentration(Vinyl propionate) 0 to 0.153 M, Km(Vinyl propionate) 0.015 M
Rhizomucor miehei: carboxylesterase (EC 3.1.1.1), P19515. Source: Substrate specificity and kinetic properties of enzymes belonging to the hormone-sensitive lipase family: comparison with non-lipolytic and lipolytic carboxylesterases (PMID 16325466).
  H2O + Vinyl propionate => Propanoate + Polyvinyl alcohol; pH 7, 25 °C; kcat 3675 s^-1, concentration(Vinyl propionate) 0 to 0.153 M, Km(Vinyl propionate) 0.035 M
Sus scrofa: carboxylesterase (EC 3.1.1.1), Q29550. Source: Substrate specificity and kinetic properties of enzymes belonging to the hormone-sensitive lipase family: comparison with non-lipolytic and lipolytic carboxylesterases (PMID 16325466).
  Vinyl propionate + H2O => Propanoate + Polyvinyl alcohol; tissue liver; pH 7, 25 °C; Km(Vinyl propionate) 0.005 M, concentration(Vinyl propionate) 0 to 0.153 M, kcat 295 s^-1
Thermomyces lanuginosus: carboxylesterase (EC 3.1.1.1), LIP (O59952). Source: Substrate specificity and kinetic properties of enzymes belonging to the hormone-sensitive lipase family: comparison with non-lipolytic and lipolytic carboxylesterases (PMID 16325466).
  Vinyl propionate + H2O => Propanoate + Polyvinyl alcohol; pH 7, 25 °C; Km(Vinyl propionate) 0.1 M, concentration(Vinyl propionate) 0 to 0.153 M, kcat 1950 s^-1